Curated chemical-gene interactions, Comparative Toxicogenomics Database (part 2 of 31)
Organism: Homo sapiens

- [INS protein co-treated with Dexamethasone co-treated with 1-Methyl-3-isobutylxanthine co-treated with the compound co-treated with bisphenol A] results in decreased expression of AFG3L2 mRNA (PMID 28628672)
- [INS protein co-treated with Dexamethasone co-treated with 1-Methyl-3-isobutylxanthine co-treated with the compound co-treated with bisphenol F] results in decreased expression of AFG3L2 mRNA (PMID 28628672)
- [INS protein co-treated with Dexamethasone co-treated with 1-Methyl-3-isobutylxanthine co-treated with the compound co-treated with bisphenol F] results in increased expression of AFTPH mRNA (PMID 28628672)
- [INS protein co-treated with Dexamethasone co-treated with 1-Methyl-3-isobutylxanthine co-treated with the compound co-treated with bisphenol S] results in increased expression of AGA mRNA (PMID 28628672)
- [INS protein co-treated with Dexamethasone co-treated with 1-Methyl-3-isobutylxanthine co-treated with the compound co-treated with bisphenol A] results in decreased expression of AGAP7P mRNA (PMID 28628672)
- [INS protein co-treated with Dexamethasone co-treated with 1-Methyl-3-isobutylxanthine co-treated with the compound co-treated with bisphenol F] results in decreased expression of AGAP7P mRNA (PMID 28628672)
- [INS protein co-treated with Dexamethasone co-treated with 1-Methyl-3-isobutylxanthine co-treated with the compound co-treated with bisphenol S] results in decreased expression of AGAP7P mRNA (PMID 28628672)
- [INS protein co-treated with Dexamethasone co-treated with 1-Methyl-3-isobutylxanthine co-treated with the compound co-treated with bisphenol A] results in decreased expression of AGO2 mRNA (PMID 28628672)
- [INS protein co-treated with Dexamethasone co-treated with 1-Methyl-3-isobutylxanthine co-treated with the compound co-treated with bisphenol F] results in decreased expression of AGO2 mRNA (PMID 28628672)
- [INS protein co-treated with Dexamethasone co-treated with 1-Methyl-3-isobutylxanthine co-treated with the compound co-treated with bisphenol S] results in decreased expression of AGO2 mRNA (PMID 28628672)
- [INS protein co-treated with Dexamethasone co-treated with 1-Methyl-3-isobutylxanthine co-treated with the compound co-treated with bisphenol A] results in decreased expression of AGO3 mRNA (PMID 28628672)
- [INS protein co-treated with Dexamethasone co-treated with 1-Methyl-3-isobutylxanthine co-treated with the compound co-treated with bisphenol S] results in decreased expression of AGO3 mRNA (PMID 28628672)
- [INS protein co-treated with Dexamethasone co-treated with 1-Methyl-3-isobutylxanthine co-treated with the compound co-treated with bisphenol F] results in increased expression of AGPAT1 mRNA (PMID 28628672)
- [INS protein co-treated with Dexamethasone co-treated with 1-Methyl-3-isobutylxanthine co-treated with the compound co-treated with bisphenol A] results in decreased expression of AGPAT4-IT1 mRNA (PMID 28628672)
- [INS protein co-treated with Dexamethasone co-treated with 1-Methyl-3-isobutylxanthine co-treated with the compound co-treated with bisphenol S] results in decreased expression of AGPAT4-IT1 mRNA (PMID 28628672)
- [INS protein co-treated with Dexamethasone co-treated with 1-Methyl-3-isobutylxanthine co-treated with the compound co-treated with bisphenol F] results in decreased expression of AGPAT9 mRNA (PMID 28628672)
- [INS protein co-treated with Dexamethasone co-treated with 1-Methyl-3-isobutylxanthine co-treated with the compound co-treated with bisphenol F] results in increased expression of AGPS mRNA (PMID 28628672)
- [INS protein co-treated with Dexamethasone co-treated with 1-Methyl-3-isobutylxanthine co-treated with the compound co-treated with bisphenol F] results in decreased expression of AGRN mRNA (PMID 28628672)
- [INS protein co-treated with Dexamethasone co-treated with 1-Methyl-3-isobutylxanthine co-treated with the compound co-treated with bisphenol S] results in decreased expression of AGT mRNA (PMID 28628672)
- [INS protein co-treated with Dexamethasone co-treated with 1-Methyl-3-isobutylxanthine co-treated with the compound] results in increased expression of AGT mRNA (PMID 28628672)
- [INS protein co-treated with Dexamethasone co-treated with 1-Methyl-3-isobutylxanthine co-treated with the compound co-treated with bisphenol A] results in increased expression of AGTR1 mRNA (PMID 28628672)
- [INS protein co-treated with Dexamethasone co-treated with 1-Methyl-3-isobutylxanthine co-treated with the compound] results in increased expression of AGTR1 mRNA (PMID 28628672)
- [INS protein co-treated with Dexamethasone co-treated with 1-Methyl-3-isobutylxanthine co-treated with the compound co-treated with bisphenol A] results in increased expression of AHCYL1 mRNA (PMID 28628672)
- [INS protein co-treated with Dexamethasone co-treated with 1-Methyl-3-isobutylxanthine co-treated with the compound co-treated with bisphenol F] results in increased expression of AHCYL1 mRNA (PMID 28628672)
- [INS protein co-treated with Dexamethasone co-treated with 1-Methyl-3-isobutylxanthine co-treated with the compound co-treated with bisphenol A] results in decreased expression of AHNAK mRNA (PMID 28628672)
- [INS protein co-treated with Dexamethasone co-treated with 1-Methyl-3-isobutylxanthine co-treated with the compound co-treated with bisphenol F] results in decreased expression of AHNAK mRNA (PMID 28628672)
- [INS protein co-treated with Dexamethasone co-treated with 1-Methyl-3-isobutylxanthine co-treated with the compound co-treated with bisphenol S] results in decreased expression of AHNAK mRNA (PMID 28628672)
- [INS protein co-treated with Dexamethasone co-treated with 1-Methyl-3-isobutylxanthine co-treated with the compound co-treated with bisphenol A] results in decreased expression of AHNAK2 mRNA (PMID 28628672)
- [INS protein co-treated with Dexamethasone co-treated with 1-Methyl-3-isobutylxanthine co-treated with the compound co-treated with bisphenol F] results in decreased expression of AHNAK2 mRNA (PMID 28628672)
- [INS protein co-treated with Dexamethasone co-treated with 1-Methyl-3-isobutylxanthine co-treated with the compound co-treated with bisphenol S] results in decreased expression of AHNAK2 mRNA (PMID 28628672)
- [INS protein co-treated with Dexamethasone co-treated with 1-Methyl-3-isobutylxanthine co-treated with the compound co-treated with bisphenol F] results in decreased expression of AHSA2 mRNA (PMID 28628672)
- [INS protein co-treated with Dexamethasone co-treated with 1-Methyl-3-isobutylxanthine co-treated with the compound co-treated with bisphenol A] results in increased expression of AIDA mRNA (PMID 28628672)
- [INS protein co-treated with Dexamethasone co-treated with 1-Methyl-3-isobutylxanthine co-treated with the compound co-treated with bisphenol F] results in decreased expression of AIDA mRNA (PMID 28628672)
- [INS protein co-treated with Dexamethasone co-treated with 1-Methyl-3-isobutylxanthine co-treated with the compound co-treated with bisphenol S] results in increased expression of AIG1 mRNA (PMID 28628672)
- [INS protein co-treated with Dexamethasone co-treated with 1-Methyl-3-isobutylxanthine co-treated with the compound co-treated with bisphenol F] results in increased expression of AIP mRNA (PMID 28628672)
- [INS protein co-treated with Dexamethasone co-treated with 1-Methyl-3-isobutylxanthine co-treated with the compound co-treated with bisphenol S] results in decreased expression of AK1 mRNA (PMID 28628672)
- [INS protein co-treated with Dexamethasone co-treated with 1-Methyl-3-isobutylxanthine co-treated with the compound co-treated with bisphenol F] results in decreased expression of AK3 mRNA (PMID 28628672)
- [INS protein co-treated with Dexamethasone co-treated with 1-Methyl-3-isobutylxanthine co-treated with the compound co-treated with bisphenol S] results in decreased expression of AK3 mRNA (PMID 28628672)
- [INS protein co-treated with Dexamethasone co-treated with 1-Methyl-3-isobutylxanthine co-treated with the compound co-treated with bisphenol F] results in increased expression of AK4 mRNA (PMID 28628672)
- [INS protein co-treated with Dexamethasone co-treated with 1-Methyl-3-isobutylxanthine co-treated with the compound co-treated with bisphenol F] results in decreased expression of AKAP10 mRNA (PMID 28628672)
- [INS protein co-treated with Dexamethasone co-treated with 1-Methyl-3-isobutylxanthine co-treated with the compound co-treated with bisphenol A] results in decreased expression of AKAP12 mRNA (PMID 28628672)
- [INS protein co-treated with Dexamethasone co-treated with 1-Methyl-3-isobutylxanthine co-treated with the compound co-treated with bisphenol F] results in decreased expression of AKAP12 mRNA (PMID 28628672)
- [INS protein co-treated with Dexamethasone co-treated with 1-Methyl-3-isobutylxanthine co-treated with the compound co-treated with bisphenol S] results in decreased expression of AKAP12 mRNA (PMID 28628672)
- [INS protein co-treated with Dexamethasone co-treated with 1-Methyl-3-isobutylxanthine co-treated with the compound co-treated with bisphenol F] results in increased expression of AKIRIN1 mRNA (PMID 28628672)
- [INS protein co-treated with Dexamethasone co-treated with 1-Methyl-3-isobutylxanthine co-treated with the compound co-treated with bisphenol F] results in decreased expression of AKR1A1 mRNA (PMID 28628672)
- [INS protein co-treated with Dexamethasone co-treated with 1-Methyl-3-isobutylxanthine co-treated with the compound co-treated with bisphenol S] results in decreased expression of AKR1B1 mRNA (PMID 28628672)
- [INS protein co-treated with Dexamethasone co-treated with 1-Methyl-3-isobutylxanthine co-treated with the compound co-treated with bisphenol S] results in decreased expression of AKR1C1 mRNA (PMID 28628672)
- [INS protein co-treated with Dexamethasone co-treated with 1-Methyl-3-isobutylxanthine co-treated with the compound] results in increased expression of AKR1C1 mRNA (PMID 28628672)
- the compound analog inhibits the reaction [AKR1C3 protein results in increased metabolism of 9,10-phenanthrenequinone] (PMID 17950253)
- the compound analog inhibits the reaction [AKR1C3 protein results in increased reduction of Androstenedione] (PMID 17950253)
- the compound inhibits the reaction [AKR1C3 protein results in increased metabolism of 9,10-phenanthrenequinone] (PMID 17950253)
- the compound inhibits the reaction [AKR1C3 protein results in increased reduction of Androstenedione] (PMID 17950253)
- [INS protein co-treated with Dexamethasone co-treated with 1-Methyl-3-isobutylxanthine co-treated with the compound] results in increased expression of AKR1C3 mRNA (PMID 28628672)
- pyrazolanthrone inhibits the reaction [the compound results in increased phosphorylation of AKT1 protein] (PMID 17341418)
- SB 203580 inhibits the reaction [the compound results in increased phosphorylation of AKT1 protein] (PMID 17341418)
- TXN protein inhibits the reaction [the compound results in decreased expression of AKT1 protein modified form] (PMID 17654042)
- U 0126 inhibits the reaction [the compound results in increased phosphorylation of AKT1 protein] (PMID 17341418)
- [INS protein co-treated with Dexamethasone co-treated with 1-Methyl-3-isobutylxanthine co-treated with the compound co-treated with bisphenol A] results in decreased expression of ALAS1 mRNA (PMID 28628672)
- [INS protein co-treated with Dexamethasone co-treated with 1-Methyl-3-isobutylxanthine co-treated with the compound co-treated with bisphenol S] results in decreased expression of ALDH16A1 mRNA (PMID 28628672)
- [INS protein co-treated with Dexamethasone co-treated with 1-Methyl-3-isobutylxanthine co-treated with the compound co-treated with bisphenol A] results in increased expression of ALDH1A3 mRNA (PMID 28628672)
- [INS protein co-treated with Dexamethasone co-treated with 1-Methyl-3-isobutylxanthine co-treated with the compound co-treated with bisphenol F] results in increased expression of ALDH1A3 mRNA (PMID 28628672)
- [INS protein co-treated with Dexamethasone co-treated with 1-Methyl-3-isobutylxanthine co-treated with the compound] results in increased expression of ALDH1L1 mRNA (PMID 28628672)
- [INS protein co-treated with Dexamethasone co-treated with 1-Methyl-3-isobutylxanthine co-treated with the compound co-treated with bisphenol A] results in increased expression of ALDH4A1 mRNA (PMID 28628672)
- [INS protein co-treated with Dexamethasone co-treated with 1-Methyl-3-isobutylxanthine co-treated with the compound co-treated with bisphenol F] results in increased expression of ALDH4A1 mRNA (PMID 28628672)
- [INS protein co-treated with Dexamethasone co-treated with 1-Methyl-3-isobutylxanthine co-treated with the compound co-treated with bisphenol S] results in increased expression of ALDH4A1 mRNA (PMID 28628672)
- [INS protein co-treated with Dexamethasone co-treated with 1-Methyl-3-isobutylxanthine co-treated with the compound co-treated with bisphenol A] results in decreased expression of ALDOA mRNA (PMID 28628672)
- [INS protein co-treated with Dexamethasone co-treated with 1-Methyl-3-isobutylxanthine co-treated with the compound co-treated with bisphenol S] results in increased expression of ALDOC mRNA (PMID 28628672)
- [INS protein co-treated with Dexamethasone co-treated with 1-Methyl-3-isobutylxanthine co-treated with the compound co-treated with bisphenol S] results in increased expression of ALG14 mRNA (PMID 28628672)
- [INS protein co-treated with Dexamethasone co-treated with 1-Methyl-3-isobutylxanthine co-treated with the compound co-treated with bisphenol F] results in decreased expression of ALG3 mRNA (PMID 28628672)
- [INS protein co-treated with Dexamethasone co-treated with 1-Methyl-3-isobutylxanthine co-treated with the compound co-treated with bisphenol A] results in increased expression of ALOX12B mRNA (PMID 28628672)
- [INS protein co-treated with Dexamethasone co-treated with 1-Methyl-3-isobutylxanthine co-treated with the compound co-treated with bisphenol A] results in decreased expression of ALPK1 mRNA (PMID 28628672)
- [INS protein co-treated with Dexamethasone co-treated with 1-Methyl-3-isobutylxanthine co-treated with the compound co-treated with bisphenol F] results in decreased expression of ALPK1 mRNA (PMID 28628672)
- [INS protein co-treated with Dexamethasone co-treated with 1-Methyl-3-isobutylxanthine co-treated with the compound co-treated with bisphenol S] results in decreased expression of ALPK1 mRNA (PMID 28628672)
- the compound promotes the reaction [cobaltous chloride results in decreased expression of ALPL protein] (PMID 21882223)
- the compound promotes the reaction [Deferoxamine results in decreased expression of ALPL protein] (PMID 21882223)
- [INS protein co-treated with Dexamethasone co-treated with 1-Methyl-3-isobutylxanthine co-treated with the compound co-treated with bisphenol S] results in increased expression of ALPL mRNA (PMID 28628672)
- [INS protein co-treated with Dexamethasone co-treated with 1-Methyl-3-isobutylxanthine co-treated with the compound co-treated with bisphenol S] results in decreased expression of ALS2CL mRNA (PMID 28628672)
- [INS protein co-treated with Dexamethasone co-treated with 1-Methyl-3-isobutylxanthine co-treated with the compound co-treated with bisphenol F] results in increased expression of ALYREF mRNA (PMID 28628672)
- [INS protein co-treated with Dexamethasone co-treated with 1-Methyl-3-isobutylxanthine co-treated with the compound co-treated with bisphenol S] results in increased expression of ALYREF mRNA (PMID 28628672)
- [INS protein co-treated with Dexamethasone co-treated with 1-Methyl-3-isobutylxanthine co-treated with the compound] results in decreased expression of AMIGO2 mRNA (PMID 28628672)
- [INS protein co-treated with Dexamethasone co-treated with 1-Methyl-3-isobutylxanthine co-treated with the compound co-treated with bisphenol A] results in increased expression of AMIGO3 mRNA (PMID 28628672)
- [INS protein co-treated with Dexamethasone co-treated with 1-Methyl-3-isobutylxanthine co-treated with the compound co-treated with bisphenol F] results in increased expression of AMIGO3 mRNA (PMID 28628672)
- [INS protein co-treated with Dexamethasone co-treated with 1-Methyl-3-isobutylxanthine co-treated with the compound co-treated with bisphenol A] results in increased expression of AMOTL2 mRNA (PMID 28628672)
- [INS protein co-treated with Dexamethasone co-treated with 1-Methyl-3-isobutylxanthine co-treated with the compound co-treated with bisphenol F] results in decreased expression of AMPD2 mRNA (PMID 28628672)
- [INS protein co-treated with Dexamethasone co-treated with 1-Methyl-3-isobutylxanthine co-treated with the compound co-treated with bisphenol A] results in decreased expression of AMPH mRNA (PMID 28628672)
- [INS protein co-treated with Dexamethasone co-treated with 1-Methyl-3-isobutylxanthine co-treated with the compound co-treated with bisphenol F] results in decreased expression of AMT mRNA (PMID 28628672)
- [INS protein co-treated with Dexamethasone co-treated with 1-Methyl-3-isobutylxanthine co-treated with the compound co-treated with bisphenol A] results in decreased expression of AMY1C mRNA (PMID 28628672)
- [INS protein co-treated with Dexamethasone co-treated with 1-Methyl-3-isobutylxanthine co-treated with the compound co-treated with bisphenol S] results in decreased expression of AMY1C mRNA (PMID 28628672)
- [INS protein co-treated with Dexamethasone co-treated with 1-Methyl-3-isobutylxanthine co-treated with the compound co-treated with bisphenol F] affects the expression of ANAPC1 mRNA (PMID 28628672)
- [INS protein co-treated with Dexamethasone co-treated with 1-Methyl-3-isobutylxanthine co-treated with the compound co-treated with bisphenol A] results in increased expression of ANAPC10 mRNA (PMID 28628672)
- [INS protein co-treated with Dexamethasone co-treated with 1-Methyl-3-isobutylxanthine co-treated with the compound] results in increased expression of ANGPT1 mRNA (PMID 28628672)
- [INS protein co-treated with Dexamethasone co-treated with 1-Methyl-3-isobutylxanthine co-treated with the compound co-treated with bisphenol A] results in increased expression of ANGPTL1 mRNA (PMID 28628672)
- [INS protein co-treated with Dexamethasone co-treated with 1-Methyl-3-isobutylxanthine co-treated with the compound co-treated with bisphenol A] results in decreased expression of ANKFY1 mRNA (PMID 28628672)
- [INS protein co-treated with Dexamethasone co-treated with 1-Methyl-3-isobutylxanthine co-treated with the compound co-treated with bisphenol S] results in decreased expression of ANKFY1 mRNA (PMID 28628672)
- [INS protein co-treated with Dexamethasone co-treated with 1-Methyl-3-isobutylxanthine co-treated with the compound co-treated with bisphenol F] results in decreased expression of ANKMY2 mRNA (PMID 28628672)
- [INS protein co-treated with Dexamethasone co-treated with 1-Methyl-3-isobutylxanthine co-treated with the compound co-treated with bisphenol A] results in decreased expression of ANKRD11 mRNA (PMID 28628672)
- [INS protein co-treated with Dexamethasone co-treated with 1-Methyl-3-isobutylxanthine co-treated with the compound co-treated with bisphenol F] results in decreased expression of ANKRD11 mRNA (PMID 28628672)
- [INS protein co-treated with Dexamethasone co-treated with 1-Methyl-3-isobutylxanthine co-treated with the compound co-treated with bisphenol S] results in decreased expression of ANKRD11 mRNA (PMID 28628672)
- [INS protein co-treated with Dexamethasone co-treated with 1-Methyl-3-isobutylxanthine co-treated with the compound co-treated with bisphenol A] results in decreased expression of ANKRD12 mRNA (PMID 28628672)
- [INS protein co-treated with Dexamethasone co-treated with 1-Methyl-3-isobutylxanthine co-treated with the compound co-treated with bisphenol F] results in decreased expression of ANKRD12 mRNA (PMID 28628672)
- [INS protein co-treated with Dexamethasone co-treated with 1-Methyl-3-isobutylxanthine co-treated with the compound co-treated with bisphenol S] results in decreased expression of ANKRD12 mRNA (PMID 28628672)
- [INS protein co-treated with Dexamethasone co-treated with 1-Methyl-3-isobutylxanthine co-treated with the compound co-treated with bisphenol A] results in increased expression of ANKRD13A mRNA (PMID 28628672)
- [INS protein co-treated with Dexamethasone co-treated with 1-Methyl-3-isobutylxanthine co-treated with the compound co-treated with bisphenol F] results in increased expression of ANKRD13A mRNA (PMID 28628672)
- [INS protein co-treated with Dexamethasone co-treated with 1-Methyl-3-isobutylxanthine co-treated with the compound co-treated with bisphenol S] results in decreased expression of ANKRD13A mRNA (PMID 28628672)
- [INS protein co-treated with Dexamethasone co-treated with 1-Methyl-3-isobutylxanthine co-treated with the compound co-treated with bisphenol S] results in increased expression of ANKRD13B mRNA (PMID 28628672)
- [INS protein co-treated with Dexamethasone co-treated with 1-Methyl-3-isobutylxanthine co-treated with the compound co-treated with bisphenol F] results in increased expression of ANKRD24 mRNA (PMID 28628672)
- [INS protein co-treated with Dexamethasone co-treated with 1-Methyl-3-isobutylxanthine co-treated with the compound co-treated with bisphenol F] results in increased expression of ANKRD36B mRNA (PMID 28628672)
- [INS protein co-treated with Dexamethasone co-treated with 1-Methyl-3-isobutylxanthine co-treated with the compound co-treated with bisphenol S] results in increased expression of ANKRD36B mRNA (PMID 28628672)
- [INS protein co-treated with Dexamethasone co-treated with 1-Methyl-3-isobutylxanthine co-treated with the compound co-treated with bisphenol A] results in increased expression of ANKRD36BP1 mRNA (PMID 28628672)
- [INS protein co-treated with Dexamethasone co-treated with 1-Methyl-3-isobutylxanthine co-treated with the compound co-treated with bisphenol A] results in decreased expression of ANKRD36BP2 mRNA (PMID 28628672)
- [INS protein co-treated with Dexamethasone co-treated with 1-Methyl-3-isobutylxanthine co-treated with the compound co-treated with bisphenol S] results in decreased expression of ANKRD36BP2 mRNA (PMID 28628672)
- [INS protein co-treated with Dexamethasone co-treated with 1-Methyl-3-isobutylxanthine co-treated with the compound co-treated with bisphenol A] results in decreased expression of ANKRD36C mRNA (PMID 28628672)
- [INS protein co-treated with Dexamethasone co-treated with 1-Methyl-3-isobutylxanthine co-treated with the compound co-treated with bisphenol F] results in decreased expression of ANKRD36C mRNA (PMID 28628672)
- [INS protein co-treated with Dexamethasone co-treated with 1-Methyl-3-isobutylxanthine co-treated with the compound co-treated with bisphenol S] results in decreased expression of ANKRD36C mRNA (PMID 28628672)
- [INS protein co-treated with Dexamethasone co-treated with 1-Methyl-3-isobutylxanthine co-treated with the compound] results in decreased expression of ANKRD37 mRNA (PMID 28628672)
- [INS protein co-treated with Dexamethasone co-treated with 1-Methyl-3-isobutylxanthine co-treated with the compound co-treated with bisphenol A] results in increased expression of ANKRD49 mRNA (PMID 28628672)
- [INS protein co-treated with Dexamethasone co-treated with 1-Methyl-3-isobutylxanthine co-treated with the compound co-treated with bisphenol S] results in increased expression of ANKRD53 mRNA (PMID 28628672)
- [INS protein co-treated with Dexamethasone co-treated with 1-Methyl-3-isobutylxanthine co-treated with the compound co-treated with bisphenol S] results in decreased expression of ANKS1A mRNA (PMID 28628672)
- [INS protein co-treated with Dexamethasone co-treated with 1-Methyl-3-isobutylxanthine co-treated with the compound co-treated with bisphenol F] results in decreased expression of ANKZF1 mRNA (PMID 28628672)
- [INS protein co-treated with Dexamethasone co-treated with 1-Methyl-3-isobutylxanthine co-treated with the compound co-treated with bisphenol A] results in decreased expression of ANP32A-IT1 mRNA (PMID 28628672)
- [INS protein co-treated with Dexamethasone co-treated with 1-Methyl-3-isobutylxanthine co-treated with the compound co-treated with bisphenol F] results in decreased expression of ANP32A-IT1 mRNA (PMID 28628672)
- [INS protein co-treated with Dexamethasone co-treated with 1-Methyl-3-isobutylxanthine co-treated with the compound co-treated with bisphenol S] results in decreased expression of ANP32A-IT1 mRNA (PMID 28628672)
- [INS protein co-treated with Dexamethasone co-treated with 1-Methyl-3-isobutylxanthine co-treated with the compound co-treated with bisphenol A] results in decreased expression of ANP32BP1 mRNA (PMID 28628672)
- [INS protein co-treated with Dexamethasone co-treated with 1-Methyl-3-isobutylxanthine co-treated with the compound co-treated with bisphenol F] results in decreased expression of ANP32BP1 mRNA (PMID 28628672)
- [INS protein co-treated with Dexamethasone co-treated with 1-Methyl-3-isobutylxanthine co-treated with the compound co-treated with bisphenol A] results in increased expression of ANTXR2 mRNA (PMID 28628672)
- [INS protein co-treated with Dexamethasone co-treated with 1-Methyl-3-isobutylxanthine co-treated with the compound co-treated with bisphenol F] results in increased expression of ANTXR2 mRNA (PMID 28628672)
- [INS protein co-treated with Dexamethasone co-treated with 1-Methyl-3-isobutylxanthine co-treated with the compound co-treated with bisphenol A] results in decreased expression of ANXA10 mRNA (PMID 28628672)
- [INS protein co-treated with Dexamethasone co-treated with 1-Methyl-3-isobutylxanthine co-treated with the compound co-treated with bisphenol F] results in decreased expression of ANXA10 mRNA (PMID 28628672)
- [INS protein co-treated with Dexamethasone co-treated with 1-Methyl-3-isobutylxanthine co-treated with the compound] results in decreased expression of ANXA10 mRNA (PMID 28628672)
- [INS protein co-treated with Dexamethasone co-treated with 1-Methyl-3-isobutylxanthine co-treated with the compound co-treated with bisphenol F] results in decreased expression of ANXA11 mRNA (PMID 28628672)
- [INS protein co-treated with Dexamethasone co-treated with 1-Methyl-3-isobutylxanthine co-treated with the compound co-treated with bisphenol A] results in decreased expression of ANXA2P3 mRNA (PMID 28628672)
- [INS protein co-treated with Dexamethasone co-treated with 1-Methyl-3-isobutylxanthine co-treated with the compound co-treated with bisphenol F] results in decreased expression of ANXA2P3 mRNA (PMID 28628672)
- [INS protein co-treated with Dexamethasone co-treated with 1-Methyl-3-isobutylxanthine co-treated with the compound co-treated with bisphenol A] results in increased expression of ANXA3 mRNA (PMID 28628672)
- [INS protein co-treated with Dexamethasone co-treated with 1-Methyl-3-isobutylxanthine co-treated with the compound co-treated with bisphenol S] results in increased expression of ANXA3 mRNA (PMID 28628672)
- [INS protein co-treated with Dexamethasone co-treated with 1-Methyl-3-isobutylxanthine co-treated with the compound co-treated with bisphenol A] results in increased expression of ANXA6 mRNA (PMID 28628672)
- [INS protein co-treated with Dexamethasone co-treated with 1-Methyl-3-isobutylxanthine co-treated with the compound] results in increased expression of AOC3 mRNA (PMID 28628672)
- [INS protein co-treated with Dexamethasone co-treated with 1-Methyl-3-isobutylxanthine co-treated with the compound] results in increased expression of AOX1 mRNA (PMID 28628672)
- [INS protein co-treated with Dexamethasone co-treated with 1-Methyl-3-isobutylxanthine co-treated with the compound co-treated with bisphenol F] results in decreased expression of AP1B1 mRNA (PMID 28628672)
- [INS protein co-treated with Dexamethasone co-treated with 1-Methyl-3-isobutylxanthine co-treated with the compound co-treated with bisphenol F] results in increased expression of AP1G1 mRNA (PMID 28628672)
- [INS protein co-treated with Dexamethasone co-treated with 1-Methyl-3-isobutylxanthine co-treated with the compound co-treated with bisphenol A] results in increased expression of AP1S2 mRNA (PMID 28628672)
- [INS protein co-treated with Dexamethasone co-treated with 1-Methyl-3-isobutylxanthine co-treated with the compound co-treated with bisphenol S] results in increased expression of AP1S2 mRNA (PMID 28628672)
- [INS protein co-treated with Dexamethasone co-treated with 1-Methyl-3-isobutylxanthine co-treated with the compound co-treated with bisphenol F] results in increased expression of AP2A1 mRNA (PMID 28628672)
- [INS protein co-treated with Dexamethasone co-treated with 1-Methyl-3-isobutylxanthine co-treated with the compound co-treated with bisphenol A] results in decreased expression of AP3B2 mRNA (PMID 28628672)
- [INS protein co-treated with Dexamethasone co-treated with 1-Methyl-3-isobutylxanthine co-treated with the compound co-treated with bisphenol S] results in increased expression of AP3M2 mRNA (PMID 28628672)
- [INS protein co-treated with Dexamethasone co-treated with 1-Methyl-3-isobutylxanthine co-treated with the compound co-treated with bisphenol F] results in increased expression of AP3S1 mRNA (PMID 28628672)
- [INS protein co-treated with Dexamethasone co-treated with 1-Methyl-3-isobutylxanthine co-treated with the compound co-treated with bisphenol F] results in increased expression of AP3S2 mRNA (PMID 28628672)
- [INS protein co-treated with Dexamethasone co-treated with 1-Methyl-3-isobutylxanthine co-treated with the compound co-treated with bisphenol F] results in decreased expression of AP5B1 mRNA (PMID 28628672)
- [INS protein co-treated with Dexamethasone co-treated with 1-Methyl-3-isobutylxanthine co-treated with the compound co-treated with bisphenol S] results in decreased expression of AP5B1 mRNA (PMID 28628672)

Compound: Indomethacin (MeSH D007213)
